Organism: Drosophila melanogaster

Components:
- CycH (UniProt O76513)
- Cdk7 (UniProt Q24216)
- Mat1 (UniProt Q7KPG8)

Comment: PSI-XML 2.5 interaction id 6482
EC: 2.7.11.23, 2.7.11.22
Rhea reactions: Rhea 17989, Rhea 46608, Rhea 10216
Evidence: biological system reconstruction evidence based on inference from background scientific knowledge used in manual assertion (ECO:0005547)
References: PMID 11447116

Complex: Cyclin-dependent protein kinase-activating kinase complex
Complex Portal accession: CPX-2764

Cyclin-dependent kinase (CDK) activation minimally depends on two events: binding to a cyclin and phosphorylation of a conserved Thr residue in the activation (T) loop. CAK activates cyclin-associated kinases by threonine phosphorylation, thus regulating cell cycle progression. The TFIIH-associated CAK complex phosphorylates the C-terminal domain of RNA polymerase II.

Gene Ontology: cyclin-dependent protein kinase holoenzyme complex (GO:0000307); cyclin-dependent protein kinase activity (GO:0097472); ATP binding (GO:0005524)